OPC-8:0 (cpd02905) in ModelSEED biochemistry

formula C18H29O3, charge -1, mass 293.0; SMILES CC/C=C\C[C@@H]1C(=O)CC[C@@H]1CCCCCCCC(=O)[O-]; InChIKey BZXZFDKIRZBJEP-JMTMCXQRSA-M

Synonyms: (1S,2S)-OPC8; (9S,13S)-10,11-dihydro-12-oxo-15-phytoenoate; 3-oxo-2-(cis-2'-pentenyl)-cyclopentane-1-octanoate; 3-oxo-2-(cis-2'-pentenyl)-cyclopentane-1-octanoic acid; 8-[(1R,2R)-3-Oxo-2-{(Z)-pent-2-enyl}cyclopentyl]octanoate; 8-[(1R,2R)-3-oxo-2-{(Z)-pent-2-enyl}cyclopentyl]octanoate; 8-[(1S,2S)-3-oxo-2-{(Z)-pent-2-enyl}cyclopentyl]octanoate; OPC8

KEGG C04780; MetaCyc CPD-730

Formed in:
- OPC-8:0 [outside] <=> OPC-8:0 [inside] (rxn29357)
Consumed in:
- NADP + OPC-8:0 <=> NADPH + H+ + 12-OPDA (rxn02441, EC 1.3.1.42)
- ATP + CoA + OPC-8:0 <=> PPi + AMP + OPC8-CoA (rxn07677, EC 6.2.1.-)
- 3 O2 + OPC-8:0 => 3 Acetate + 3 H+ + (+)-7-Isojasmonic acid (rxn24292)
- NADP + OPC-8:0 => NADPH + ADP + 12-OPDA (rxn31673, EC 1.3.1.42)